Cellular intoxication by LT
Anthrax Lethal Toxin and the Induction of CD4 T Cell Immunity. Stephanie Ascough, et al. Toxins (Basel). 2012 Oct;4(10):878-899. PMC3496994, Figure 2

Model of cellular intoxication by LT. The 83 kDa PA protein secreted by B. anthracis binds to the host cell surface receptor (ANTXR1/TEM8, ANTXR2/CMG2 or the integrins α4β1 and α5β1), and is proteolytically cleaved by host furin, releasing a 20 kDa fragment from the N-terminal of the protein. The remaining 63 kDa PA fragment heptamerises and binds to LF to form LT. The toxins are then internalised in endosomal vesicles which are subsequently acidified, triggering the translocation of LT into the host cytosol. LT inactivates the MKKs, the central step in the MAPK signaling pathway, and induces the Nlrp1 activation of the inflammasome.
